Organism: Salmonella newport (strain SL254)

Sub-pathway: dUMP from dCTP (dUTP route)
Step 1 of 2: dCTP deaminase, gene dcd (SNSL254_A2304), UniProt B4SX92, EC 3.5.4.13
  dCTP + H2O + H(+) = dUTP + NH4(+) [RHEA:22680]
  Function: Catalyzes the deamination of dCTP to dUTP.
  Evidence for the pathway: by sequence model
Step 2 of 2: Deoxyuridine 5'-triphosphate nucleotidohydrolase, gene dut (SNSL254_A4011), UniProt B4SXE1, EC 3.6.1.23
  dUTP + H2O = dUMP + diphosphate + H(+) [RHEA:10248]
  Cofactors: Mg(2+)
  Evidence for the pathway: by sequence model

Pathway: dUMP biosynthesis (pyrimidine metabolism) in Salmonella newport (strain SL254).
